Pathway: L-valine degradation
Organism: Oryctolagus cuniculus (Rabbit)

Class: Amino-acid degradation

Member: 3-hydroxyisobutyrate dehydrogenase, gene HIBADH, UniProt P32185, EC 1.1.1.31
  3-hydroxy-2-methylpropanoate + NAD(+) = 2-methyl-3-oxopropanoate + NADH + H(+) [RHEA:17681]
  Location: Mitochondrion
